Pathway figure: The Base Excision Repair Pathway
Paper: DNA damage repair in ovarian cancer: unlocking the heterogeneity. Mary Ellen Gee, et al. J Ovarian Res. 2018;11:50. PMC6011341, Fig. 3
Candidate Homo sapiens genes, from OCR of the figure and alias matching: POLB, POLE, PCNA, FEN1, LIG1

Caption: The Base Excision Repair Pathway. BER consists of 5 stages: Damaged bases are recognised and removed by BER glycolases to produce an abasic intermediate. BER endonucleases (commonly APE1) make a site incision, generating a SSB. The sugar backbone is modified by phosphodiesterase. The newly formed nucleotide gap is filled by DNA polymerase. DNA ligase seals the nucleotide patch together. In SP-BER DNA polymerase B (Pol β) replaces the damaged nucleotide and the ends are ligated by DNA Lig III []. In LP-BER the patch is processed by proliferating cell nuclear antigen (PCNA), 9–1-1 complex and flap endonuclease 1 (FEN1), the nucleotides replaced by Pol δ and Pol ε with ligation by Lig I. in the single strand break repair (SSBR) pathway, PARP1 senses nicks in DNA, recruits XRCC1which acts as a scaffold for the other BER components to stabilise the SSB
